Curated chemical-gene interactions, Comparative Toxicogenomics Database (part 1 of 2)
Organism: Homo sapiens

The compound results in increased expression of mRNA:
- ABCC3, ABHD4, ACTA1, ADM, AGER, AGO4, GPAT3, AHSA1, AKR1B10, ALDH1A1, AMMECR1L, AMOTL2, ANKRD1, ANKRD11, ANKRD37, AP5Z1, ARC, ARID4B, ARID5B, ASF1A, ASNS, ASPH, ASXL2, ATF3, AZIN1, BACH1, BAG3, BAMBI, BANP, BCL6, BEND7, BHLHE40, BMPR2, BRF2, BST2, BTG1, C11orf96, C1orf52, C1orf56, CACYBP, CAMTA1, CARS1, CCN1, CCNL1, CD24, CDC42SE1, CDK5R1, CEBPB, CENATAC, CHIC2, CHORDC1, CLCF1, CLIP1, CLIP4, CLK1, CLU, COL4A2, COX20, CPEB4, CRYAA, CRYAB, CSGALNACT2, CSRP1, CTH, CUX1, CWC25, CXCL8, CYP24A1, DDIT3, DDIT4, DEDD2, DENND5A, DGKG, DHDH, DIDO1, DLX2, DNAJA1, DNAJB1, DNAJB4, DNAJB6, DNTTIP2, DUSP1, DUSP2, DUSP5, DYRK1A, EDN1, EGR1, EGR2, EID3, EIF1AD, EIF5, ELK3, ELL, EPHA2, ERICH1, F3, FAF2, FAM107B, MIMS1, FBXO11, FBXO30, FKBP4, FOS, FOSB, FOSL1, FOSL2, FOXO3, FOXP1, FXR1, GABRE, GADD45A, GADD45B, GATA2, GCNT2, GLA, GNA13, GPBP1, GPR137C, GRB10, GRHL1, GTF2H1, GZF1, HAMP, HAPSTR1, HBEGF, HBP1, HERPUD1, HIKESHI, HIVEP2, HKDC1, HMGCS1, HNRNPU, HSP90AA1, HSP90AA4P, HSPA1B, HSPA1L, HSPA4L, HSPA6, HSPA7, HSPA8, HSPB1, HSPB8, HSPH1, HTRA3, IDI1, IER5, IFRD1, IL11, INHBE, INTS6 (PMID 26014281)
- IP6K2, ISCA1, ISL2, JAG1, JMJD1C, JUN, KCMF1, KCTD11, KDM2A, KDM6A, KDM7A, KIAA0232, KLF10, KLF4, KLF5, KLF6, KLF7, KLHL15, KLHL21, KLHL24, KPNA4, KRTAP2-3, KRTAP3-1, KRTAP4-4, KYNU, LARP4, LARP4B, LATS2, LDLR, LMCD1, LRIF1, LRRC8A, LTO1, MAFB, MAFF, MAFG, MAFK, MAP1LC3B, MAP1LC3B2, MAP3K14, MAP3K2, MARK3, MARS1, MCL1, MEF2D, METRNL, MIDEAS, MIR22HG, MLLT11, MRPL18, MT1B, MT1E, MT1F, MT1G, MT1JP, MT1M, MT1X, MTHFD2, MXD1, NAB2, NABP1, NCF2, NOD2, NR4A1, NTN4, NUAK2, NUP153, NXF1, OSER1, OSGIN1, PALLD, PARD6B, PAWR, PFKFB3, PIM1, PIM3, PIP5K1A, PITHD1, PLCXD2, PLEKHH2, PLGLA, PLGLB2, PLK2, PMAIP1, PMEPA1, PPP1R10, PPP1R15A, PPP1R15B, PPP2CB, PROSER2, PSMD12, PSME4, PTGES3, RAPGEF2, RARA, RASAL2, RASD1, RBBP6, RBM24, RBM5, REM2, RFPL4A, RGCC, RGS2, RIOK3, RIT1, RMND5A, RND1, RNF103, RNF144B, RNF19A, RNMT, RRAD, RSL1D1, RSL24D1, RSRC2, RUNX1, RYBP, S100A4, SAMD4A, SAMTOR, SAP30BP, SDE2, SEL1L3, SELENOK, SERPINB9, SERPINE1, SERPINH1, SERTAD1, SERTAD2, SESN2, SGMS2, SH2B3, SH2D5, SH3BP4, SIK1, SIRT1, SKIL, SLC26A11, SLC2A14, SLC30A1, SLC3A2, SLC40A1, SLC6A13, SLC7A11, SMAD7, SMIM13, SMOX, SMURF1, SMURF2 (PMID 26014281)
- SNAI1, SNAPC1, SNIP1, SNORD14D, SNX16, SOWAHC, SOX4, SOX8, SPAG9, SPRY4, SPTY2D1, SQSTM1, SRSF2, SRXN1, STC2, STX3, TAF7, TAX1BP1, TCP1, TES, TEX19, TMEM41B, TNFSF9, TRA2B, TRIB3, TSC22D2, TUFT1, TUT7, UBC, UBE2W, UBL3, UBQLN1, UCA1, UNKL, USPL1, VEGFA, VLDLR, VPS37B, YPEL2, YRDC, YTHDC1, ZBTB11, ZBTB2, ZBTB20, ZBTB21, ZBTB4, ZBTB43, ZC3HAV1, ZCCHC12, ZCCHC8, ZEB1, ZFAND2A, ZFAND5, ZFC3H1, ZIC5, ZNF222, ZNF263, ZNF281, ZNF292, ZNF394, ZNF408, ZNF473, ZNF562, ZNF655, ZNF711, ZNF746, ZNF823, ZSCAN31, ZSWIM6 (PMID 26014281)
- ABLIM1, AJUBA, AKR1C2, ALPP, ANXA1, CALD1, CCND1, CCND2, CEBPD, COXFA4L3, CRYBG2, CYP1A1, DNAJA4, EMP1, ETS1, FAM149A, FBLIM1, FHL2, FIGNL2, FLNC, FSCN1, FYB1, GATA6, GJA1, GPRC5A, HEG1, IQCJ-SCHIP1, ITGA2, JPH2, KLF9, KRT7, LAYN, LBH, LIMA1, MBOAT7, MORC4, NECTIN2, NPPB, NRN1L, OLR1, OVOL1, PALM2AKAP2, PHLDB2, PRAG1, RGS16, RHOU, RUBCNL, S100P, SCARA3, SCHIP1, SERTAD4, SIGLEC6, SLC20A2, SLC30A2, SMAD3, SOX15, SPP1, SPRED2, STXBP6, SYNJ2, TAGLN, TAP1, TGM2, THBS1, TIMP3, TNFRSF10B, TNFRSF12A, TPM4, TRIB1, ZYX (PMID 28959546)
- ADAM9, ADAMTS1, APLP2, BDNF, DNAJC6, DSCAML1, EGF, EGR4, ENPEP, FGF, FGF2, FOXP2, FTL, GLI2, GLS, GRIN2A, IRS2, LINC00304, MIR1247, MIR1255A, MIR1275, MIR132, MIR155, MIR192, MIR200A, MIR200C, MIR22, MIR27A, MIR297, MIR299, MIR29B1, MIR302C, MIR3144, MIR379, MIR409, MIR411, MIR4253, MIR514B, MIR593, MIR933, MSX1, PHGDH, PPP1R3C, PRKAG2, PRNP, RCAN1, RPS6KA3, RRAS2, RTN4, SPANXB1, SSX3, TAC1, TACC1, UBR2, VIP (PMID 26551752)
- CASP4, CD55, CHUK, IFNGR1, IL1RAP, IL6, IRAK1, LY96, MIF, NFKB1, TLR6, TOLLIP, TRAF6 (PMID 22342292)
- EXOG, MIR1229, MIR19A, MIR19B2, MIR23B, MIR302A, MIR32, MIR545, MIR597, MIR659, MIR92A2, MT1H (PMID 24974767)
- AKR1C1, EPHX1, GCLC, GCLM, HSPA4, MT1A, MT2A, NFE2L2, TXN, TXNRD1 (PMID 22036727)
- BAX, BID (PMID 21611810)
- CAT, SOD1 (PMID 19508889)
- GPX2, NQO1 (PMID 22546375)
- HMOX1, HSPA1A (PMID 17244614)
- IL1A, TNF (PMID 26968431)
- MMP3 (PMID 24022940)

The compound results in decreased expression of mRNA:
- AGGF1, AGL, AKAP1, ALDH1B1, ANKS4B, ARHGEF3, ARSI, BARD1, BMP4, BORA, C19orf12, C3orf70, CBX2, CDC42EP4, CEBPA, CEMIP, CENPA, CSTF1, CTDSP1, CYP1A1, DDX28, DEPDC7, DEPP1, DKK1, E2F8, EFNA4, ERBB3, ETAA1, EXO5, F8A1, FABP1, FAM111B, FASTKD2, FBXO5, FEN1, FGA, FGFR3, FGG, GEMIN4, GEMIN6, GLT8D1, GMNN, H1-0, H1-10, HHEX, HLF, ID1, IL1RN, IMP3, IRX3, KANK1, KCTD14, KIAA1586, KLB, KLHL14, KNOP1, LRRC3, MARS2, MCM10, MCM3, MDM2, MGAT2, MRPS26, MSH6, NANP, NFKBIA, NKTR, NR0B2, PALB2, PANK1, PAQR8, PCNA, PCSK9, PDCD7, PET117, PHLDA1, POLR1C, PPP2R2C, PROX1, RDH14, RHOBTB1, RIOX1, RNF43, SESN1, SGK1, SLC25A19, SLC39A10, SLC61A1, SLF2, SMIM12, SNHG12, SOX9, SP5, SPRY1, TADA1, TBX3, TET1, TIFA, TM2D3, TMEM177, TMEM203, TMEM37, TMEM60, TMT1A, TNFAIP3, TP53RK, TTR, TXLNGY, TXNIP, TYMP, UBD, USP27X, USP31, VAV3, ZBED5, ZBTB33, ZFP36L2, ZNF503 (PMID 26014281)
- ADAMTS9, ADORA3, ASCL1, BPTF, CNGB3, CNR1, DAG1, DDX3Y, EFNB3, EMX2, EPHA4, EPHA7, EPOR, FEZF2, FZD3, GAS1, GDA, GLB1L3, GLI2, GSTA4, HGF, HLA-DQA1, HOXD10, HTT, KCNJ8, KRT40, MIR1226, MIR150, MIR187, MIR18A, MIR18B, MIR191, MIR196B, MIR198, MIR20B, MIR27B, MIR29B2, MIR30C2, MIR363, MIR4286, MIR4298, MIR551B, MIR559, MIR624, MIR636, MIR641, MIR649, MIR877, MIR92A2, NETO1, NLGN4X, NPAS3, OLIG1, OTX2, PDE1A, PHLDB2, PIK3R3, POLR3H, POU3F2, RAB3IP, RAB5B, RFX4, RUNX3, SELENOP, SEMA6A, SEMA6D, SHANK2, SHC3, SIRT5, SOHLH2, SOX1, SOX2, SOX3, SP1, SRGAP3, ST8SIA4, TACC3, THBS1, VCAN, WNT7B, ZEB2, ZIC1, ZIC3, ZIC4 (PMID 26551752)
- GPX1, MIR1181, MIR1238, MIR1248, MIR1281, MIR1290, MIR302B, MIR302D, MIR490, MIR504, MIR571, MIR579, MIR580, MIR610, MIR622, MIR632, MIR654, MIR767, MIRLET7C (PMID 24974767)
- ADORA2A, C5, COLEC12, IFNA1, IL1R1, IL36R, IRF1, NFKB2, SERPINE1, TLR3 (PMID 22342292)
- CGA, CSTF3, DEPDC1, EGR1, GPR155, VTCN1 (PMID 28959546)
- BCL2, BCL2L2, PRKCZ (PMID 21611810)
- TFEB (PMID 28987793)

The compound analog results in increased expression of mRNA:
- ASS1, EXOG, FTH1P11, FTH1P12, FTH1P3, MFAP4, MIR1178, MIR1224, MIR1229, MIR1257, MIR138-1, MIR214, MIR23A, MIR23B, MIR29B1, MIR483, MIR603, MIR616, MIR628, MIR659, MIR760, MIR877, MIR92A2, MIR935, MT1A, MT1F, MT1G, MT1H, MT2A, PCK2, TRIB3 (PMID 24974767)
- EGR1, FOS, IFNB1, IL10, JUN, TLR3, TNFSF14 (PMID 24462830)
- GPX7, HSPA1A, MT1B, MT1X, TPO (PMID 27180073)
- CXCL8, IL1R1, TNF (PMID 23086748)
- CDKN1A, PMAIP1 (PMID 23800688)
- HMOX1, NFE2L2 (PMID 24126012)

The compound analog results in decreased expression of mRNA:
- ACTG2, MIR106A, MIR1181, MIR1225, MIR1238, MIR1248, MIR1281, MIR1290, MIR140, MIR141, MIR15A, MIR16-1, MIR181C, MIR18B, MIR19A, MIR302B, MIR302D, MIR32, MIR33A, MIR33B, MIR362, MIR455, MIR490, MIR504, MIR548A3, MIR548C, MIR548D1, MIR571, MIR579, MIR580, MIR597, MIR610, MIR622, MIR632, MIR654, MIR767, MIR938, MIRLET7C, MIRLET7G (PMID 24974767)
- IL1R1, MAP3K1, RIPK1, TNFSF10 (PMID 24462830)
- CXCL8 (PMID 27113704)
- FOSB (PMID 27180073)

The compound results in decreased expression of protein:
- DLG4, GRIN2A, GRIN2B, MAP2, MAPT, SLC17A7 (PMID 27593553)
- AIFM1, CASP3, HTRA2 (PMID 25462594)
- PCNA, PRKCZ (PMID 21611810)
- CCNB1 (PMID 22546375)
- TFEB (PMID 28987793)

The compound affects the expression of mRNA:
- CASP1, FN1, IL10, IL1A, IL1B, IL37, IRAK2, MAPK14, MAPK8, MYD88, NLRC4 (PMID 22342292)

The compound results in increased expression of protein:
- CCNE1, CDKN1A, TP53 (PMID 22546375)
- HMOX1, NFE2L2 (PMID 22036727)
- IL1B, IL6 (PMID 23804405)
- NOS1 (PMID 27593553)
- NOS2 (PMID 24022940)
- SQSTM1 (PMID 28987793)

The compound results in increased phosphorylation of protein:
- MAPK1, MAPK14, MAPK3, NFKBIA (PMID 22342292)
- CDC25C, CDK1 (PMID 22546375)
- AURKB (PMID 28499611)

The compound results in increased activity of protein:
- CASP9, CAT (PMID 23804405)
- CASP3 (PMID 19760634)
- HSF1 (PMID 16460681)
- NFE2L2 (PMID 23872425)

The compound results in increased expression of protein modified form:
- AURKA, AURKC (PMID 28499611)
- MAP1LC3B (PMID 28987793)
- MAPT (PMID 27593553)

The compound results in decreased secretion of protein:
- IFNG, IL5, TNF (PMID 17996693)
- CXCL8 (PMID 27113704)

The compound results in increased secretion of protein:
- CXCL8, IL1B, IL6, TNF (PMID 20064793)

The compound analog affects the expression of mRNA:
- BAX, BCL2, CASP3 (PMID 24849675)

The compound analog affects the expression of protein:
- BAX, BCL2, CASP3 (PMID 24849675)

The compound analog results in increased activity of protein:
- CAT, GSR (PMID 27113704)

The compound analog results in increased secretion of protein:
- CXCL8, ICAM1 (PMID 23086748)

The compound affects the phosphorylation of protein:
- GSK3A, GSK3B (PMID 27593553)

The compound analog results in increased expression of protein:
- HMOX1 (PMID 24126012)
- IL2RA (PMID 25172299)

The compound binds to protein:
- ATP7A (PMID 10841766)

The compound analog results in decreased secretion of protein:
- CXCL8 (PMID 27113704)

The compound affects the localization of protein:
- CYCS (PMID 23792645)

The compound results in increased activity of promoter:
- NFE2L2 (PMID 21643505)

Interactions in context:
- ABCC1 protein results in increased susceptibility to the compound (PMID 27376922)
- [ABCC1 protein results in increased susceptibility to the compound] which results in decreased export of calcein AM (PMID 27376922)
- NFE2L2 protein promotes the reaction [the compound results in increased expression of AKR1C1 mRNA] (PMID 22036727)
- CFL1 mRNA promotes the reaction [the compound results in increased expression of AURKA protein modified form] (PMID 28499611)
- CFL1 mRNA promotes the reaction [the compound results in increased phosphorylation of AURKB protein] (PMID 28499611)
- latrunculin B inhibits the reaction [the compound results in increased phosphorylation of AURKB protein] (PMID 28499611)
- CFL1 mRNA promotes the reaction [the compound results in increased expression of AURKC protein modified form] (PMID 28499611)
- [the compound analog co-treated with Citric Acid] results in increased expression of BAX mRNA (PMID 27021274)
- [the compound analog co-treated with Polyethylene Glycols] results in increased expression of BAX mRNA (PMID 27021274)
- [the compound analog co-treated with Citric Acid] results in increased expression of BCL2 mRNA (PMID 27021274)
- [the compound analog co-treated with Polyethylene Glycols] results in increased expression of BCL2 mRNA (PMID 27021274)
- Dexamethasone promotes the reaction [the compound results in increased activity of CASP3 protein] (PMID 19760634)
- Etoposide promotes the reaction [the compound results in increased activity of CASP3 protein] (PMID 19760634)
- [the compound analog co-treated with Polyethylene Glycols] results in increased expression of CASP3 mRNA (PMID 27021274)
- [the compound analog co-treated with poly(N-vinylpyrrolidine)] results in increased cleavage of CASP3 protein (PMID 26028148)
- [the compound co-treated with Povidone] affects the expression of CASP3 protein (PMID 27387714)
- [the compound co-treated with Povidone] results in decreased expression of CASP3 mRNA (PMID 27387714)
- Quercetin inhibits the reaction [the compound analog results in increased activity of CAT protein] (PMID 27113704)
- [the compound analog co-treated with Citric Acid] results in increased secretion of CCL2 protein (PMID 27021274)
- [the compound analog co-treated with Polyethylene Glycols] results in increased secretion of CCL2 protein (PMID 27021274)
- [the compound analog co-treated with Citric Acid] results in decreased expression of CCNB1 mRNA (PMID 27021274)
- [the compound analog co-treated with Polyethylene Glycols] results in decreased expression of CCNB1 mRNA (PMID 27021274)
- NFE2L2 protein affects the reaction [the compound results in increased phosphorylation of CDC25C protein] (PMID 22546375)
- NFE2L2 protein affects the reaction [the compound results in increased phosphorylation of CDK1 protein] (PMID 22546375)
- [the compound analog co-treated with Citric Acid] affects the expression of CDK2 mRNA (PMID 27021274)
- NFE2L2 protein affects the reaction [the compound results in increased expression of CDKN1A protein] (PMID 22546375)
- [the compound co-treated with Povidone] results in decreased expression of CDKN1A mRNA (PMID 27387714)
- [the compound co-treated with Povidone] results in decreased expression of CDKN1A protein (PMID 27387714)
- [the compound analog co-treated with Quercetin] results in decreased secretion of CXCL8 protein (PMID 27113704)
- NFE2L2 protein promotes the reaction [the compound results in increased expression of EPHX1 mRNA] (PMID 22036727)
- [the compound analog co-treated with poly(N-vinylpyrrolidine)] results in increased expression of GADD45A mRNA (PMID 26028148)
- NFE2L2 protein affects the reaction [the compound results in increased expression of GCLC mRNA] (PMID 22546375)
- NFE2L2 protein affects the reaction [the compound results in increased expression of GCLM mRNA] (PMID 22546375)
- NFE2L2 protein affects the reaction [the compound results in increased expression of GPX2 mRNA] (PMID 22546375)
- Quercetin inhibits the reaction [the compound analog results in increased activity of GSR protein] (PMID 27113704)
- [the compound analog co-treated with poly(N-vinylpyrrolidine)] results in increased expression of H2AX protein (PMID 26028148)
- [the compound co-treated with Povidone] results in increased expression of H2AX protein modified form (PMID 27387714)
- Acetylcysteine inhibits the reaction [the compound analog results in increased expression of HMOX1 mRNA] (PMID 24126012)
- HMOX1 protein results in decreased susceptibility to the compound (PMID 22036727)
- NFE2L2 mutant form inhibits the reaction [the compound analog results in increased expression of HMOX1 mRNA] (PMID 24126012)
- NFE2L2 protein affects the reaction [the compound results in increased expression of HMOX1 mRNA] (PMID 22546375)
- NFE2L2 protein promotes the reaction [the compound results in increased expression of HMOX1 mRNA] (PMID 22036727)
- NFE2L2 protein promotes the reaction [the compound results in increased expression of HMOX1 protein] (PMID 22036727)
- NFKBIA protein inhibits the reaction [the compound results in increased expression of HMOX1 protein] (PMID 22342292)
- SB 203580 inhibits the reaction [the compound results in increased expression of HMOX1 protein] (PMID 22036727)
- the compound promotes the reaction [HSF1 protein binds to HMOX1 promoter] (PMID 17244614)
- the compound promotes the reaction [HSF1 protein binds to HSPA1A enhancer] (PMID 16460681)
- the compound promotes the reaction [HSF1 protein binds to HSPA1A promoter] (PMID 17244614)
- [Silicon Dioxide analog co-treated with the compound] results in increased expression of HSPA5 mRNA (PMID 22245057)
- the compound promotes the reaction [Lipopolysaccharides results in increased expression of IL1A mRNA] (PMID 26968431)
- Lipopolysaccharides promotes the reaction [the compound results in increased secretion of IL1B protein] (PMID 26968431)
- the compound promotes the reaction [Lipopolysaccharides results in increased expression of IL6 mRNA] (PMID 26968431)
- NFKBIA protein inhibits the reaction [the compound results in increased phosphorylation of MAPK14 protein] (PMID 22342292)
- [the compound co-treated with Povidone] affects the expression of MDM2 protein (PMID 27387714)
- [the compound co-treated with Povidone] results in decreased expression of MDM2 mRNA (PMID 27387714)
- Acetylcysteine inhibits the reaction [NFE2L2 protein affects the reaction [the compound results in increased abundance of Reactive Oxygen Species]] (PMID 22546375)
- Acetylcysteine inhibits the reaction [NFE2L2 protein affects the susceptibility to the compound] (PMID 22546375)
- Acetylcysteine inhibits the reaction [the compound analog results in increased expression of NFE2L2 mRNA] (PMID 24126012)
- NFE2L2 protein affects the reaction [the compound results in increased abundance of Glutathione] (PMID 22546375)
- NFE2L2 protein affects the reaction [the compound results in increased abundance of Reactive Oxygen Species] (PMID 22546375)
- NFE2L2 protein affects the reaction [the compound results in increased expression of NQO1 mRNA] (PMID 22546375)
- NFE2L2 protein affects the reaction [the compound results in increased expression of SOD1 mRNA] (PMID 22546375)
- NFE2L2 protein affects the reaction [the compound results in increased expression of TP53 protein] (PMID 22546375)
- NFE2L2 protein affects the susceptibility to the compound (PMID 22546375)
- NFE2L2 protein promotes the reaction [the compound results in increased expression of TXNRD1 mRNA] (PMID 22036727)
- the compound analog results in increased expression of and affects the localization of NFE2L2 protein (PMID 24126012)
- the compound inhibits the reaction [butylparaben results in increased expression of PGR mRNA] (PMID 29074358)
- the compound inhibits the reaction [Estradiol results in increased expression of PGR mRNA] (PMID 29074358)
- the compound inhibits the reaction [SLC31A2 protein results in increased uptake of Copper] (PMID 17944601)
- [the compound co-treated with Povidone] results in increased expression of SOD2 mRNA (PMID 27387714)
- [the compound co-treated with Povidone] results in increased expression of SOD2 protein (PMID 27387714)
- the compound inhibits the reaction [butylparaben results in increased expression of TFF1 mRNA] (PMID 29074358)
- the compound inhibits the reaction [Estradiol results in increased expression of TFF1 mRNA] (PMID 29074358)
- the compound promotes the reaction [Lipopolysaccharides results in increased expression of TNF mRNA] (PMID 26968431)
- [the compound co-treated with Povidone] affects the phosphorylation of TP53 protein (PMID 27387714)
- [the compound co-treated with Povidone] results in decreased expression of TP53 mRNA (PMID 27387714)
- [the compound co-treated with Povidone] results in decreased expression of TP53 protein (PMID 27387714)
- [Silicon Dioxide analog co-treated with the compound] results in increased splicing of XBP1 mRNA (PMID 22245057)

Compound: Silver (MeSH D012834)
